Pathway: dimethylallyl diphosphate biosynthesis
Organism: Vibrio parahaemolyticus serotype O3:K6 (strain RIMD 2210633)

Class: Isoprenoid biosynthesis

Sub-pathway: dimethylallyl diphosphate from (2E)-4-hydroxy-3-methylbutenyl diphosphate
Step 1 of 1: 4-hydroxy-3-methylbut-2-enyl diphosphate reductase, gene ispH (VP0537), UniProt Q87S87, EC 1.17.7.4
  isopentenyl diphosphate + 2 oxidized [2Fe-2S]-[ferredoxin] + H2O = (2E)-4-hydroxy-3-methylbut-2-enyl diphosphate + 2 reduced [2Fe-2S]-[ferredoxin] + 2 H(+) [RHEA:24488]
  dimethylallyl diphosphate + 2 oxidized [2Fe-2S]-[ferredoxin] + H2O = (2E)-4-hydroxy-3-methylbut-2-enyl diphosphate + 2 reduced [2Fe-2S]-[ferredoxin] + 2 H(+) [RHEA:24825]
  Cofactors: [4Fe-4S] cluster
  Function: Catalyzes the conversion of 1-hydroxy-2-methyl-2-(E)-butenyl 4-diphosphate (HMBPP) into a mixture of isopentenyl diphosphate (IPP) and dimethylallyl diphosphate (DMAPP). Acts in the terminal step of the DOXP/MEP pathway for isoprenoid precursor biosynthesis.
  Evidence for the pathway: by sequence model
